Isatis indigotica: from (ethno) botany, biochemistry to synthetic biology
Isatis indigotica: from (ethno) botany, biochemistry to synthetic biology. Jingxian Feng, et al. 2021;1(1):17. PMC8668392, F2

Biosynthetic pathway of lignans in I. indigotica. Lignin and lignans come from caffeoyl-CoA, which could be produced from p-coumaric acid through caffeic acid or from p-coumaroyl-CoA through the CoASH-shikimate cycle. Active lignans and their corresponding derivatives in I. indigotica initiate from the dimerization of coniferyl alcohol. Blue and gray routes indicate different biosynthetic pathway leading to caffeoyl-CoA. The figure is adapted from Xiao et al. () and Chen et al. ()

Automatic matches of the figure's words to Homo sapiens gene names (unchecked): CAD, DFFB, ACOD1, SLC35A2, UGT1A, UGT1A1, UGT1A2P, UGT1A3, UGT1A4, UGT1A5, UGT1A6, UGT1A7, UGT1A8, UGT1A9, UGT1A10, UGT1A11P, UGT1A12P, UGT1A13P, UGT2A1, UGT2A2, UGT2A3, UGT2B4, UGT2B7, UGT2B10, UGT2B11, UGT2B15, UGT2B17, UGT2B24P, UGT2B25P, UGT2B26P, UGT2B27P, UGT2B28, UGT2B29P, UGT3A1, UGT3A2, UGT8, PAM, LRIT1, SHCBP1, AVPR2
